sartorypyrone A biosynthetic gene cluster (FunBGCs FBGC00020)

Organism: Aspergillus felis 0260
Core enzymes: NR-PKS, TC (Pyr4), PT (UbiA), PPPS

Genes, in cluster order
- sre1 (BBG67003.1; 342 aa, -): UbiA-like prenyltransferase Sre1
- sre2 (BBG67004.1; 364 aa, -): geranylgeranyl pyrophosphate synthase Sre2
- sre3 (BBG67005.1; 239 aa, +): terpene cyclase Sre3
- sre4 (BBG67006.1; 476 aa, +): FAD-dependent monooxygenase Sre4
- sre5 (BBG67007.1; 434 aa, +): acetyltransferase Sre5
- sre6 (BBG67008.1; 1840 aa, -): polyketide synthase Sre6

References: doi:10.1039/C8QO01124A